Characterised fungal biosynthetic genes: FR901379 (FunBGCs)

Organism: Coleophoma empetri

Genes, in cluster order
- mcfH (WOZ30806.1; 530 aa, +): cytochrome P450 monooxygenase McfH

References: PMID 36879280